Aerobic C4-dicarboxylate transport protein (dctA, b3528, UniProt P0A830)

Organism: Escherichia coli K-12 MG1655
Location: Cell inner membrane; Multi-pass membrane protein
General function: Involved in symporter activity
Specific function: Responsible for the aerobic transport of the dicarboxylates fumarate, L- and D-malate and to a lesser extent succinate, from the periplasm across the inner membrane

Metabolites
(R)-Malate; Fumaric acid; Hydrogen ion; L-Aspartic acid; L-Malic acid; Orotic acid; Succinic acid

Gene Ontology
Component: cell part; membrane
Function: carboxylic acid transmembrane transporter activity; dicarboxylic acid transmembrane transporter activity; organic acid transmembrane transporter activity; sodium:dicarboxylate symporter activity; substrate-specific transmembrane transporter activity; transmembrane transporter activity; transporter activity
Process: carboxylic acid transport; dicarboxylic acid transport; establishment of localization; organic acid transport; transport

References
PMID 9278503, PMID 15919996, PMID 10482502, PMID 16738553, PMID 17088549, PMID 8041620